HOXC9 (Homo sapiens): relations recorded in Comparative Toxicogenomics Database
Gene-to-gene relations here were derived automatically, often by joining two papers through a shared chemical. They need not mean that one gene acts on the other.

HOXC9 has its expression controlled by INS [PMID 28628672].
HOXC9 is affected by 3-isobutyl-1-methyl-7H-xanthine [PMID 28628672]; FR900359 [PMID 37730182]; aflatoxin B1 [PMID 27153756]; all-trans-retinoic acid [PMID 23830798]; aristolochic acid A [PMID 33212167]; arsenite(3-) [PMID 23974009]; benzo[a]pyrene [PMID 26238291, 27901495]; bisphenol A [PMID 31601247]; bisphenol F [PMID 28628672]; cadmium atom [PMID 24376830, 35301059]; cisplatin [PMID 27392435]; copper(II) sulfate [PMID 19549813]; dexamethasone [PMID 28628672]; fulvestrant [PMID 31601247]; indometacin [PMID 28628672]; nickel atom [PMID 25583101]; nickel sulfate [PMID 22714537]; potassium chromate [PMID 22714537]; temozolomide [PMID 31758290]; thapsigargin [PMID 29453283]; triclosan [PMID 30510588]; tunicamycin [PMID 29453283].